LINC00454 (Homo sapiens): relations recorded in Comparative Toxicogenomics Database

LINC00454 is affected by Aflatoxin B2 alpha [PMID 30157460].